MNXR186219: 3-hydroxyindolin-2-one monooxygenase

Reaction: 3-hydroxyindolin-2-one (MNXM1367396) + Reduced flavin (MNXM728242) + O2 (MNXM735438) = 2-hydroxy-2H-1,4-benzoxazin-3(4H)-one (MNXM1426) + Flavin (MNXM729101) + H2O (WATER)
Not balanced or not checked.
Compounds:
- 3-hydroxyindolin-2-one (MNXM1367396; chebi:28536), C8H7NO2, charge 0, SMILES O=C1NC2=C(C=CC=C2)C1O
- Reduced flavin (MNXM728242; seedM:cpd21035), C12H11N4O2*, charge 0, SMILES [*]N1C2=CC(C)=C(C)C=C2NC2C(=O)NC(=O)N=C21
- O2 (MNXM735438; chebi:15379), O2, charge 0, SMILES O=O
- 2-hydroxy-2H-1,4-benzoxazin-3(4H)-one (MNXM1426; chebi:63559), C8H7NO3, charge 0, SMILES O=C1NC2=C(C=CC=C2)OC1O
- Flavin (MNXM729101; seedM:cpd11630), C12H9N4O2*, charge 0, SMILES [*]N1C2=CC(C)=C(C)C=C2N=C2C(=O)NC(=O)N=C21
- H2O (WATER; mnx:WATER), H2O, charge 0, SMILES [H]O[H]
EC numbers: 1.14.14.109 (3-hydroxyindolin-2-one monooxygenase)

The same reaction in each source database:
- ModelSEED rxn45293: O2 + Dioxindole + Reduced flavin = H2O + H+ + HBOA + Flavin
